ABCD4: pathway-derived functional interactions
Reactome functional interaction network. Organism: Homo sapiens.

- ABCD4 is functionally linked, without direction, to [same complex] LMBRD1.